Organism: Pseudomonas syringae pv. syringae (strain B728a)

Sub-pathway: L-seryl-tRNA(Sec) from L-serine and tRNA(Sec)
Step 1 of 1: Serine--tRNA ligase, gene serS (Psyr_3175), UniProt Q4ZRL5, EC 6.1.1.11
  tRNA(Ser) + L-serine + ATP = L-seryl-tRNA(Ser) + AMP + diphosphate + H(+) [RHEA:12292]
  tRNA(Sec) + L-serine + ATP = L-seryl-tRNA(Sec) + AMP + diphosphate + H(+) [RHEA:42580]
  Location: Cytoplasm
  Function: Catalyzes the attachment of serine to tRNA(Ser). Is also able to aminoacylate tRNA(Sec) with serine, to form the misacylated tRNA L-seryl-tRNA(Sec), which will be further converted into selenocysteinyl-tRNA(Sec).
  Evidence for the pathway: by sequence model

Pathway: selenocysteinyl-tRNA(Sec) biosynthesis (aminoacyl-trna biosynthesis) in Pseudomonas syringae pv. syringae (strain B728a).
